Organism: Homo sapiens

Regulation collected from pathway and interaction resources:
FOXP3 (Forkhead box protein P3) regulates transcription of [this gene product] [HTRIdb; PMID 20554955]

Intercellular roles and location: intracellular

Target: AGAP7P
Identifier: Q5VUJ5
Protein name: Putative Arf-GAP with GTPase, ANK repeat and PH domain-containing protein 7